Actin-related protein 2/3 complex, ARPC1B-ACTR3-ARPC5 variant
Organism: Homo sapiens
Complex Portal accession: CPX-2579
Also called: Arp 2/3 complex
Assembly: Heteroheptamer

Assembles branched actin networks capable of generating protrusive force and resisting mechanical deformation by stimulating new filament growth from the side of existing actin filaments associated with regions of the plasma membrane. Purified Arp2/3 complex is inactive but stimulates rapid actin polymerization in the presence of activator proteins, the most potent type being the VCA (Verprolin, cofilin, acidic) domain-containing Wiskott-Aldrich syndrome protein (WASP) family members. The Arp2/3 complex appears to bind VCA and an existing actin filament in a cooperative manner. Upon activation, ACTR2 and ACTR3 move into the side-by-side arrangement of consecutive actin subunits along the short pitch helical axis of an actin filament, mimicking a filamentous actin dimer and creating a template for new filament assembly. The process appears to be ATP-dependent.

Properties: The ARPC1A/B and ARPC5/5L isoforms differentially affect the actin nucleating properties of the Arp2/3 complex and the stability of the branched filament networks generated by it. Complexes containing ARPC1B and ARPC5L are significantly better at promoting actin assembly than those with ARPC1A and ARPC5 and the resulting networks are disassembled more slowly. This may be due looser, less structured N-terminal region of ARPC5L which may effect ATP binding.

Gene Ontology: actin binding (GO:0003779); ATP binding (GO:0005524); Arp2/3 protein complex (GO:0005885); actin cytoskeleton (GO:0015629); Arp2/3 complex-mediated actin nucleation (GO:0034314)

Components:
1. ARPC1B (Actin-related protein 2/3 complex subunit 1B, UniProt O15143), 1 copy
2. ARPC2 (Actin-related protein 2/3 complex subunit 2, UniProt O15144), 1 copy
3. ARPC3 (Actin-related protein 2/3 complex subunit 3, UniProt O15145), 1 copy
4. ARPC5 (Actin-related protein 2/3 complex subunit 5, UniProt O15511), 1 copy
5. ARPC4 (Actin-related protein 2/3 complex subunit 4, UniProt P59998), 1 copy
6. ACTR3 (Actin-related protein 3, UniProt P61158), 1 copy
7. ACTR2 (Actin-related protein 2, UniProt P61160), 1 copy

Reactome: R-HSA-8868713
Evidence: physical interaction evidence used in manual assertion (ECO:0000353); intact:EBI-16187327
References: PMID 26655834, PMID 32661131